3,4,5,4'-tetrahydroxystilbene
Homo sapiens, Comparative Toxicogenomics Database, MeSH C422863

3,4,5,4'-tetrahydroxystilbene results in decreased expression of mRNA:
- BCL2, BCL2L1, BRCA1, MCL1, PTGS2 (PMID 11181455)

3,4,5,4'-tetrahydroxystilbene results in increased expression of mRNA:
- BAX, GADD45A, TP53 (PMID 11181455)

3,4,5,4'-tetrahydroxystilbene results in decreased expression of protein:
- BAX, BCL2L1 (PMID 11181455)

3,4,5,4'-tetrahydroxystilbene results in increased expression of protein:
- BAX, TP53 (PMID 11181455)

3,4,5,4'-tetrahydroxystilbene results in increased activity of protein:
- TP53 (PMID 11181455)

Interactions in context:
- [3,4,5,4'-tetrahydroxystilbene results in increased activity of TP53 protein] which results in increased expression of BAX mRNA (PMID 11181455)
